DCK1 (SGD:S000004414)
Organism: Saccharomyces cerevisiae S288C
Type: Gene Ontology causal activity model

Annotated activities:
- DCK1 acts in autophagy of mitochondrion [mutant phenotype: PMID 25598154]
- DCK1 acts in intracellular signal transduction [genetic interaction: PMID 25598154]
- DCK1 has no recorded molecular function [no data found: GO_REF:0000015]
Other statements:
- DCK1 (located in cytoplasm) [high throughput direct assay: PMID 14562095]
- DCK1 (located in mitochondrion) [direct assay: PMID 25598154]
- DCK1 (located in plasma membrane) [direct assay: PMID 25598154]